Organism: Prochlorococcus marinus (strain MIT 9313)

Sub-pathway: L-glutamate 5-semialdehyde from L-glutamate
Step 1 of 2: Glutamate 5-kinase, gene proB (PMT_0529), UniProt Q7V844, EC 2.7.2.11
  L-glutamate + ATP = L-glutamyl 5-phosphate + ADP [RHEA:14877]
  Location: Cytoplasm
  Evidence for the pathway: by sequence model
Step 2 of 2: Gamma-glutamyl phosphate reductase, gene proA (PMT_0436), UniProt Q7V8C3, EC 1.2.1.41
  L-glutamate 5-semialdehyde + phosphate + NADP(+) = L-glutamyl 5-phosphate + NADPH + H(+) [RHEA:19541]
  Location: Cytoplasm
  Function: Catalyzes the NADPH-dependent reduction of L-glutamate 5-phosphate into L-glutamate 5-semialdehyde and phosphate. The product spontaneously undergoes cyclization to form 1-pyrroline-5-carboxylate.
  Evidence for the pathway: by sequence model

Pathway: L-proline biosynthesis (amino-acid biosynthesis) in Prochlorococcus marinus (strain MIT 9313).
